Text mining of the figure suggests these Homo sapiens genes: RORA, NR3C2, DDX3X, SRD5A1, CASR, NTRK2, SCN1A, TDP2, SCN5A, KCNK9, GBA2, ILK, BRD2, IDH1, ADK, CTSB, GSR, TNK2, SLC1A1, HRH3, ALPL, GRM2, GSTP1, KDM5C, OPRD1, FAAH, TSPO, CYP2C19, GAPDH, FGFR1, GRIK1, SCN9A, DUSP3, KCNJ11, DYRK1A, TNF, GCK, HTR3A, CHRNA3, CHRNA6, SLC6A4, ADRA2A, CHRM2, ABCG2, CHRM1, CHRM3, SLC6A3, GABRB2, HSPA8, CHRNB3, PDE2A, ADRA2B, VEGFA, MIF, OPRM1, CHRNB2, CASP3, CHRNA4, SHBG, GRIN2A, HTR1D, GABRB3, CA5A, GRM5, HTR2C, GABRA6, CHRNA7, KCNJ6, MAPT, KCNJ3, ACHE, GABBR1, APP, HTR1A, GABRA1, PTGS2, GABRA2, CSNK2A1, ADORA2A, AR, MTOR, ADORA1, BRAF, CDK5, MMP9, RAF1, PIK3CA, MAPK3, MAP2K1, AKT1, GABRG2, MAPK1, CACNA2D1, CYP1A2, ERN1, STAT3, TOP1, CA7, CA9, CA12, CA1, MAOB, TRPV1, UGT2B7, CYP2D6, GRM4, ABCC1, ABCB1, GRIN1, MAOA, GABRA3, MAPK10, CA5B, CA3, GSK3B, CA14, CA6

Caption: Phyllanthus emblica–active components–target–pathway network. Note: green: active components; red: pathway; blue: target. YGZ: Phyllanthus emblica
Paper: Exploring the mechanism of action of Phyllanthus emblica in the treatment of epilepsy based on network pharmacology and molecular docking. Longfei Xiao, et al. Medicine (Baltimore). 2025 Feb 14;104(7). PMC11835119, F4
Pathway figure: Phyllanthus emblica–active components–target–pathway network
